beta-subunit of trans-3-chloroacrylic acid dehalogenase
KEGG ortholog K14420
Symbol: caaD2
EC: 3.8.1.-

## Reactions catalysed
trans-3-Chloroacrylic acid + H2O <=> Hydrochloric acid + 3-Oxopropanoate (R05371)

## Pathways
Chloroalkane and chloroalkene degradation (map00625)
Metabolic pathways (map01100)
Microbial metabolism in diverse environments (map01120)

## Cross-references
GO: 0018776

## References
Poelarends GJ et al. trans-3-Chloroacrylic acid dehalogenase from Pseudomonas pavonaceae 170 shares structural and mechanistic similarities with 4-oxalocrotonate tautomerase. J Bacteriol 183:4269-77 (2001) doi:10.1128/JB.183.14.4269-4277.2001
